Secondary metabolite biosynthesis in Aspergillus ruber (Eurotium rubrum)

Class: Secondary metabolite biosynthesis

Member: Echinulin prenyltransferase 1, gene echPT1, UniProt A0A2D1VNJ8, EC 2.5.1.-
  cyclo(L-tryptophyl-L-alanyl) + dimethylallyl diphosphate => preechinulin + diphosphate [RHEA:73767] PMID:29072465, PMID:33381959
  Function: Prenyltransferase; part of the gene cluster that mediates the biosynthesis of echinulin family alkaloid (PubMed:29072465, PubMed:33381959). The pathway begins with the biosynthesis of the cyclic dipeptide cyclo-L-Trp-L-Ala (cyclo-TA) by the NRPS echPS via condensation of L-alanine and L-tryptophan (By similarity). The prenyltransferase echPT1 then catalyzes the first prenylation step, a reverse prenylation reaction at C2, to yield preechinulin (PubMed:29072465, PubMed:33381959). Preechinulin is the substrate of the cytochrome P450 monooxygenase echP450 that catalyzes the formation of the double bond between C10 and C11 to produce neoechulin A (PubMed:33381959). The unique prenyltransferase echPT2 functions as a competitive enzyme with echP450 for preechinulin metabolization and uses preechinulin for effective regiospecific prenylations. Preechinulin is prenylated by echPT2 at C5 or C7. C7-prenylation leads to accumulation of tardioxopiperazine B without further modification by echPT2. In contrast, the C5-prenylated tardioxopiperazine A can be prenylated again by echPT2, predominantly at C7 to form echinulin or less frequently at C4 to give variecolorin L. EchPT2 also accepts neoechilunin A to produce varlecolorin G (prenylation at C5) or isoechinulin A (prenylation at C7). EchPT2 further converts isoechinulin A into dehydroechinulin. Moreover, a yet unidentified enzyme can also convert neoechilunin A into neoechilunin B by introducing a double bond between positions C14 and C17 and thus provides a further substrate to echPT2 for C5 and C7 prenylation (PubMed:29072465, PubMed:33381959).
  Evidence for the pathway: experimental (PMID:29072465, PMID:33381959)
Member: Echinulin prenyltransferase 2, gene echPT2, UniProt A0A2D1VNM2, EC 2.5.1.-
  preechinulin + dimethylallyl diphosphate => tardioxopiperazine B + diphosphate [RHEA:73775] PMID:29072465, PMID:33381959
  preechinulin + dimethylallyl diphosphate => tardioxopiperazine A + diphosphate [RHEA:73779] PMID:29072465, PMID:33381959
  tardioxopiperazine A + dimethylallyl diphosphate => echinulin + diphosphate [RHEA:73783] PMID:29072465, PMID:33381959
  tardioxopiperazine A + dimethylallyl diphosphate => variecolorin L + diphosphate [RHEA:73787] PMID:29072465, PMID:33381959
  neoechinulin A + dimethylallyl diphosphate => variecolorin G + diphosphate [RHEA:73791] PMID:29072465, PMID:33381959
  neoechinulin A + dimethylallyl diphosphate => isoechinulin A + diphosphate [RHEA:73795] PMID:29072465, PMID:33381959
  isoechinulin A + dimethylallyl diphosphate => dehydroechinulin + diphosphate [RHEA:73799] PMID:29072465, PMID:33381959
  neoechinulin B + dimethylallyl diphosphate => isoechinulin B + diphosphate [RHEA:73803] PMID:29072465, PMID:33381959
  Evidence for the pathway: experimental (PMID:29072465, PMID:33381959)
